Curated chemical-gene interactions, Comparative Toxicogenomics Database
Organism: organism not stated

The compound results in increased expression of mRNA:
- EGR1 (PMID 16185722)

Compound: FG 7142 (MeSH C035874)
